RMND5A (required for meiotic nuclear division 5 homolog A (S. cerevisiae))
Signalling relations curated in SPIKE. Organism: Homo sapiens.

- Interacts with: SMAD9 (Y2H) [PMID 15231748]